EC 3.2.1.4: cellulase (BRENDA) (part 42 of 49)
Reaction: endohydrolysis of (1->4)-beta-D-glucosidic linkages in cellulose, lichenin and cereal beta-D-glucans

Crystal structure (continued):
- wild-type and mutant E134C free or in complex crystals with cellotetraose and cellobiose, sitting drop vapor diffusion method for the wild-type enzyme usage of a reservoir solution containing 0.1 M Bis-Tris, pH 5.5, 10% glycerol, and 15% PEG 3350, for the mutant E134C a reservoir solution containing 0.1 M ammonium sulfate, 0.1 M Bis-Tris, pH 5.5, 5% glycerol, and 18% PEG 3350 is used, addition of 10 mM cellobiose or cellotetraose, room temperature, 2 days, X-ray diffraction structure determination and analysis at 1.47-2.09 A resolution; Thermotoga maritima [Cheng 2011]
- X-ray diffraction analysis of crystals of the wild-type full-length EGPh is unsuccessful, sitting-drop vapour-diffusion method; Pyrococcus horikoshii [Kim 2008a]

Cloning:
- 12 mutant genes with changes in fice conserved residues of Cel9A-68 are constructed, cloned and expressed in Escherichia coli; Thermobifida fusca [Zhou 2004]
- a chimeric xylanase/endoglucanase with an internal cellulase-binding domain by fusing the Bacillus subtilis xyn gene fragment to the 5'-end of the Cellulomonas fimi cenA, overexpression in Escherichia coli; Cellulomonas fimi [Tomme 1994]
- Ag-EGase III is expressed as a 47000 Da polypeptide in baculovirus-infected insect Sf9 cells; Apriona germari [Wei 2006]
- by removing some of the C-terminal sequence of the ORF of the endoglucanase (PH1171), two types of recombinant proteins are expressed from one ORF, using Escherichia coli; Pyrococcus horikoshii [Kashima 2005]
- catalytic core domain expressed in Escherichia coli; Pseudoalteromonas haloplanktis [Violot 2003]
- Cel6A production in Escherichia coli and the DB-Cel6A fusions are inserted by particle bombardment method into the tobacco (Nicotiana tabacum cv. Samsun) chloroplast genome for protein expression; Thermobifida fusca [Gray 2009]
- CenA, DNA and amino acid sequence determination and analysis, expression of wild-type and mutant enzymes in Escherichia coli strain BL21(DE3), subcloning in Escherichia coli strain DH5alpha; Cellulomonas fimi [Cockburn 2010]
- chimeric enzymes between the Bacillus subtilis cellulase and an alkalophilic Bacillus cellulase, expression in Escherichia coli; Bacillus subtilis [Nakamura 1991]
- cloned and overexpressed in both native form (nCfEG) and C-terminal His-tagged form (tCfEG) in Escherichia coli; Coptotermes formosanus [Zhang 2009]
- cloned from camel rumen metagenom, DNA and amino acid sequence determination and analysis, sequence comparisons and phylogenetic analysis, recombinant expression of His-tagged enzyme in Escherichia coli strain BL21(DE3), subcloning in Escherichia coli strain DH5alpha; uncultured bacterium [Khalili Ghadikolaei 2018]
- cloned on vector pUC19, expression in Escherichia coli; Ruminiclostridium cellobioparum [Shima 1989]
- cloned Xf818, into expression vectors pET20b and pET28b, expression in Escherichia coli; Xylella fastidiosa [Wulff 2006]
- cloning and expression of the sso1354 gene in different hosts, Escherichia coli and Sulfolobus solfataricus itself; Saccharolobus solfataricus [Girfoglio 2012]
- DNA and amino acid sequence determination and analysis; Sclerotinia sclerotiorum [Chahed 2014]
- DNA and amino acid sequence determination and analysis, phylogenetic tree and analysis; Marinobacter sp. [Shanmughapriya 2009]
- DNA and amino acid sequence determination and analysis, sequence comparison and phylogenetic analysis, recombinant expression in Escherichia coli BL21 (DE3) and Rosetta cells; Desulfurococcaceae archaeon EBI-244 [Graham 2011]
- DNA and amino acid sequence determination and comparison, expression of wild-type and mutant enzymes in Escherichia coli strain JM109; Reticulitermes speratus [Ni 2010]
- DNA and amino acid sequence determination, analysis, and comparisons, phylogenetic tree; Bacillus sp. SR22 [Dos Santos 2018]
- endoglucanase 1 and its catalytic module (EG1-CM) are obtained by expression in Pichia pastoris; Volvariella volvacea [Wu 2007]
- endoglucanase IV is reconstructed by fusing EGIV with an additional catalytic module (EGIVCM). The genes eg4 and eg4-cm are expressed in recombinant Pichia strains (Pichia pastoris EGIV1 and Pichia pastoris EGIV-CM1); Trichoderma reesei [Liu 2006b]
- endoglucanase Y; Dickeya chrysanthemi [Robson 1989]
- enzymatically active domain is expressed in Escherichia coli; Fibrobacter succinogenes [Malburg 1997]
- exo-endo-1,4-beta-glucanase fusion protein, expression in Escherichia coli; Thermoclostridium stercorarium [Riedel 1998]
- expressed cytosolically under control of the cauliflower mosaic virus 35S promoter in transgenic duckweed, Lemna minor 8627 without any obvious observable phenotypic effects on morphology or rate of growth. The duckweed-expressed enzyme is biologically active and the expression level is up to 0.24% of total soluble protein; Acidothermus cellulolyticus [Sun 2007]
- expressed in Aspergillus niger; Trichoderma reesei [Alriksson 2009]
- expressed in baculovirus-infected insect Sf9 cells; Teleogryllus emma [Kim 2008b]
- expressed in Escherichia coli; Fervidobacterium nodosum Rt17-B1, Orpinomyces sp. PC-2, Bacillus subtilis, Caecomyces sp. CR4, Solanum lycopersicum, Pyrococcus furiosus, Pyrococcus horikoshii [Zheng 2009, Ljungdahl 2008, Lin 2009, Wang 2009a, Matsui 2008, Li 2008b, Karczmarek 2008, Bauer 1999, Ando 2002]
- expressed in Pichia pastoris; Bursaphelenchus xylophilus, Cryptococcus sp. S-2, Phialophora sp. CGMCC 3328 [Shibuya 2008, Thongekkaew 2008, Zhao 2012]
- expressed in Streptomyces lividans TKM31 and Escherichia coli BL21; Thermobifida fusca [Li 2008a]
- expressed in Trichoderma reesei; Melanocarpus albomyces [Szijarto 2008]
- expression in Aspergillus nidulans; Aspergillus terreus [Segato 2017]
- expression in Aspergillus niger; Phanerodontia chrysosporium [Godoy 2018]
- expression in Aspergillus oryzae niaD using pNAN8142 vector; Trametes hirsuta [Nozaki 2007]
- expression in baculovirus-infected insect BmN cells and Bombyx mori larvae; Batocera horsfieldi [Xia 2013]
- expression in Escherichia coli; Caldicellulosiruptor saccharolyticus, Fibrobacter succinogenes, Ruminococcus albus, Ruminiclostridium josui, Bacillus sp. (in: Bacteria), Acetivibrio thermocellus, Bacillus cellulyticus K-12, Cellulomonas sp., Orpinomyces joyonii, Thermotoga maritima, Ruminiclostridium cellulolyticum, [Eubacterium] cellulosolvens, Bacillus pumilus, Dickeya chrysanthemi, Pseudoalteromonas haloplanktis, Saccharolobus solfataricus, Alicyclobacillus vulcanalis, Actinomyces sp. 40, uncultured bacterium, Clostridium cellulovorans, Trichoderma reesei, Bacillus subtilis, Xanthomonas sp. EC102, Photobacterium panuliri, Escherichia coli, Penicillium crustosum, Dictyoglomus turgidum, Pyrococcus horikoshii, Cryptopygus antarcticus, Paenibacillus sp. M33, Castellaniella defragrans, Halosimplex carlsbadense, Paenibacillus sp. X4, uncultured microorganism [Patchett 1989, Forano 1994, Robson 1989, Fujino 1991, Park 1986, Joliff 1986, Lee 1999, Fueloep 1996, Ye 2001, Rahman 2002, Belaich 2002, Yoda 2005, Lima 2005, Garsoux 2004, Huang 2005a, Kufner 2013, Saul 1990, Boyce 2015, Kim 2016a, Zhou 2016, Smith 2012, Leis 2015, Kim 2016b, Zhang 2014a, Zafar 2014]
- expression in Escherichia coli; further papers [Woo 2014, Okano 2015, Fernandes 2016, Deep 2016, Haq 2017, Lin 2016, Xiong 2017, Fusco 2018, Datta 2010, Song 2017, Kanchanadumkerng 2017, Gagoski 2017, Lee 2018, Cheng 2016]
- expression in Escherichia coli BL21 (DE3); Bacillus subtilis [Ma 2020]
- expression in Escherichia coli BL21(DE3); uncultured bacterium [Zhao 2021]
- expression in Escherichia coli in a correctly processed form; Streptomyces rochei [Irdani 1996]
- expression in Escherichia coli strain BL21(DE3); Pyrococcus horikoshii [Kim 2011b]
- expression in Escherichia coli XL1-Blue; Aquifex aeolicus [Kim 2000]
- expression in Penicillium canescens; Talaromyces verruculosus [Dotsenko 2016]
- expression in Pichia pastoris; Syncephalastrum racemosum, Rasamsonia emersonii, Phanerodontia chrysosporium, Humicola insolens, Aspergillus fischeri, Trichoderma reesei, Mycothermus thermophilus, Trichoderma asperellum, Thermothielavioides terrestris, Thermothelomyces thermophilus, Sclerotinia sclerotiorum, Thermochaetoides thermophila, Stachybotrys chartarum, Nilaparvata lugens, Ampullaria crossean [Wonganu 2008, Wang 2014, Huy 2016a, Xu 2015b, Liu 2015, Bayram Akcapinar 2015, Meleiro 2017, Huy 2016b, Loc 2016, Gao 2017, Phadtare 2017, Chahed 2018, Zhou 2017, You 2016, Ji 2017, Su 2017]
- expression in Saccharomyces cerevisiae; Trichoderma reesei, Rasamsonia emersonii, Phanerodontia chrysosporium, Trichoderma atroviride [Trudeau 2014, Voutilainen 2010, Ito 2013, Huang 2017]
- expression in Saccharomyces cerevisiae. The recombinant Cel5A is heterogeneous, constituted of two components, C1 and C2; Trichoderma reesei [Qin 2008]
- expression in Talaromyces verruculosus; Talaromyces verruculosus [Merzlov 2015]
- expression in Thermotoga sp. strain RQ2 and Escherichia coli; Caldicellulosiruptor saccharolyticus [Xu 2015a]
- expression in tobacco leaf, including ER-tag; Saccharolobus solfataricus [Klose 2012]

References:
[Patchett 1989] Patchett, M.L.; Neal, T.L.; Schofield, L.R.; Strange, R.C.; Daniel, R.M.; Morgan, H.W. Heat treatment purification of thermostable cellulase and hemicellulase enzymes expressed in E. coli (1989), Enzyme Microb. Technol., 11, 113-115.
[Forano 1994] Forano, E.; Broussolle, V.; Gaudet, G.; Bryant, J.A. Molecular cloning, expression, and characterization of a new endoglucanase gene from Fibrobacter succinogenes S85 (1994), Curr. Microbiol., 28, 7-14.
[Robson 1989] Robson, L.M.; Chambliss, G.H. Cellulases of bacterial origin (1989), Enzyme Microb. Technol., 11, 626-644.
[Shima 1989] Shima, S.; Kato, J.; Igarashi, Y.; Kodama, T. Cloning and expression of a Clostridium cellobioparum cellulase gene and its excretion from Escherichia coli JM 109 (1989), J. Ferment. Bioeng., 68, 75-78.
[Fujino 1991] Fujino, T.; Ohmiya, K. Cloning of the celB gene encoding endo-1,4-beta-glucanase-2 from Clostridium josui in Escherichia coli and the properties of the translated product (1991), J. Ferment. Bioeng., 72, 422-425.
[Irdani 1996] Irdani, T.; Perito, B.; Mastromei, G. Characterization of a Streptomyces rochei endoglucanase (1996), Ann. N. Y. Acad. Sci., 782, 173-181.
[Park 1986] Park, S.H.; Pack, M.Y. Cloning and expression of a Bacillus cellulase gene in Escherichia coli (1986), Enzyme Microb. Technol., 8, 725-728.
[Joliff 1986] Joliff, G.; Beguin, P.; Juy, M.; Millet, J.; Ryter, A.; Poljak, R.; Aubert, J.P. Isolation, crystallization and properties of a new cellulase of Clostridium thermocellum overproduced in Escherichia coli (1986), Bio/Technology, 4, 896-900.
[Tomme 1994] Tomme, P.; Gilkes, N.R.; Miller Jr., R.C.; Warren, A.J.; Kilburn, D.G. An internal cellulose-binding domain mediates adsorption of an engineered bifunctional xylanase/cellulase (1994), Protein Eng., 7, 117-123.
[Lee 1999] Lee, T.K.; Kim, C.H. Molecular cloning and expression of an endo-beta-1,4-D-glucanase I (avicelase I) gene from Bacillus cellulolyticus K-12 and characterization of the recombinant enzyme (1999), Appl. Biochem. Biotechnol., 80, 121-125.
[Riedel 1998] Riedel, K.; Bronnenmeier, K. Intramolecular synergism in an engineered exo-endo-1,4-beta-glucanase fusion protein (1998), Mol. Microbiol., 28, 767-775.
[Malburg 1997] Malburg, S.R.C.; Malburg, L.M.; Liu, T.; Iyo, A.H.; Forsberg, C.W. Catalytic properties of the cellulose-binding endoglucanase F from Fibrobacter succinogenes S85 (1997), Appl. Environ. Microbiol., 63, 2449-2453.
[Fueloep 1996] Fueloep, L.; Tran, S.L.P.; Pragai, Z.; Felfoeldi, F.; Ponyi, T. Cloning and expression of a beta-1,4-endoglucanase gene from Cellulomonas sp. CelB7 in Escherichia coli. Purification and characterization of the recombinant enzyme (1996), FEMS Microbiol. Lett., 145, 355-360.
[Nakamura 1991] Nakamura, A.; Fukumori, F.; Horinouchi, S.; Masaki, H.; Kudo,T.; Uozumi, T.; Horikoshi, K.; Beppu, T. Construction and characterization of the chimeric enzymes between the Bacillus subtilis cellulase and an alkalophilic Bacillus cellulase (1991), J. Biol. Chem., 266, 1579-1583.
[Violot 2003] Violot, S.; Haser, R.; Sonan, G.; Georlette, D.; Feller, G.; Aghajari, N. Expression, purification, crystallization and preliminary X-ray crystallographic studies of a psychrophilic cellulase from Pseudoalteromonas haloplanktis (2003), Acta Crystallogr. Sect. D, 59, 1256-1258.
[Kim 2000] Kim, J.O.; Park, S.R.; Lim, W.J.; Ryu, S.K.; Kim, M.K.; An, C.L.; Cho, S.J.; Park, Y.W.; Kim, J.H.; Yun, H.D. Cloning and characterization of thermostable endoglucanase (Cel8Y) from the hyperthermophilic Aquifex aeolicus VF5 (2000), Biochem. Biophys. Res. Commun., 279, 420-426.
[Ye 2001] Ye, X.Y.; Ng, T.B.; Cheng, K.J. Purification and characterization of a cellulase from the ruminal fungus Orpinomyces joyonii cloned in Escherichia coli (2001), Int. J. Biochem. Cell Biol., 33, 87-94.
[Rahman 2002] Rahman, M.; Bhuiyan, S.H.; Nirasawa, S.; Kitaoka, M.; Hayashi, K. Characterization of an endo-beta-1,4-glucanase of Thermotoga maritima expressed in Escherichia coli (2002), J. Appl. Glycosci., 49, 487-495.
[Belaich 2002] Belaich, A.; Parsiegla, G.; Gal, L.; Villard, C.; Haser, R.; Belaich, J.P. Cel9M, a new family 9 cellulase of the Clostridium cellulolyticum cellulosome (2002), J. Bacteriol., 184, 1378-1384.
[Yoda 2005] Yoda, K.; Toyoda, A.; Mukoyama, Y.; Nakamura, Y.; Minato, H. Cloning, sequencing, and expression of a Eubacterium cellulosolvens 5 gene encoding an endoglucanase (Cel5A) with novel carbohydrate-binding modules, and properties of Cel5A (2005), Appl. Environ. Microbiol., 71, 5787-5793.
[Lima 2005] Lima, A.O.; Quecine, M.C.; Fungaro, M.H.; Andreote, F.D.; Maccheroni, W.; Araujo, W.L.; Silva-Filho, M.C.; Pizzirani-Kleiner, A.A.; Azevedo, J.L. Molecular characterization of a beta-1,4-endoglucanase from an endophytic Bacillus pumilus strain (2005), Appl. Microbiol. Biotechnol., 68, 57-65.
[Garsoux 2004] Garsoux, G.; Lamotte, J.; Gerday, C.; Feller, G. Kinetic and structural optimization to catalysis at low temperatures in a psychrophilic cellulase from the Antarctic bacterium Pseudoalteromonas haloplanktis (2004), Biochem. J., 384, 247-253.
[Zhou 2004] Zhou, W.; Irwin, D.C.; Escovar-Kousen, J.; Wilson, D.B. Kinetic studies of Thermobifida fusca Cel9A active site mutant enzymes (2004), Biochemistry, 43, 9655-9663.
[Kashima 2005] Kashima, Y.; Mori, K.; Fukada, H.; Ishikawa, K. Analysis of the function of a hyperthermophilic endoglucanase from Pyrococcus horikoshii that hydrolyzes crystalline cellulose (2005), Extremophiles, 9, 37-43.
[Sun 2007] Sun, Y.; Cheng, J.J.; Himmel, M.E.; Skory, C.D.; Adney, W.S.; Thomas, S.R.; Tisserat, B.; Nishimura, Y.; Yamamoto, Y.T. Expression and characterization of Acidothermus cellulolyticus E1 endoglucanase in transgenic duckweed Lemna minor 8627 (2007), Biores. Technol., 98, 2866-2872.
[Nozaki 2007] Nozaki, K.; Seki, T.; Matsui, K.; Mizuno, M.; Kanda, T.; Amano, Y. Structure and characteristics of an endo-beta-1,4-glucanase, isolated from Trametes hirsuta, with high degradation to crystalline cellulose (2007), Biosci. Biotechnol. Biochem., 71, 2375-2382.
[Wei 2006] Wei, Y.D.; Lee, K.S.; Gui, Z.Z.; Yoon, H.J.; Kim, I.; Zhang, G.Z.; Guo, X.; Sohn, H.D.; Jin, B.R. Molecular cloning, expression, and enzymatic activity of a novel endogenous cellulase from the mulberry longicorn beetle, Apriona germari (2006), Comp. Biochem. Physiol. B, 145B, 220-229.
[Wulff 2006] Wulff, N.A.; Carrer, H.; Pascholati, S.F. Expression and purification of cellulase Xf818 from Xylella fastidiosa in Escherichia coli (2006), Curr. Microbiol., 53, 198-203.
[Wu 2007] Wu, S.; Ding, S.; Zhou, R.; Li, Z. Comparative characterization of a recombinant Volvariella volvacea endoglucanase I (EG1) with its truncated catalytic core (EG1-CM), and their impact on the bio-treatment of cellulose-based fabrics (2007), J. Biotechnol., 130, 364-369.
[Qin 2008] Qin, Y.; Wei, X.; Liu, X.; Wang, T.; Qu, Y. Purification and characterization of recombinant endoglucanase of Trichoderma reesei expressed in Saccharomyces cerevisiae with higher glycosylation and stability (2008), Protein Expr. Purif., 58, 162-167.
[Wonganu 2008] Wonganu, B.; Pootanakit, K.; Boonyapakron, K.; Champreda, V.; Tanapongpipat, S.; Eurwilaichitr, L. Cloning, expression and characterization of a thermotolerant endoglucanase from Syncephalastrum racemosum (BCC18080) in Pichia pastoris (2008), Protein Expr. Purif., 58, 78-86.
[Liu 2006b] Liu, G.; Tang, X.; Tian, S.; Deng, X.; Xing, M. Improvement of the cellulolytic activity of Trichoderma reesei endoglucanase IV with an additional catalytic domain (2006), World J. Microbiol. Biotechnol., 22, 1301-1305.
[Kim 2008a] Kim, H.W.; Mino, K.; Ishikawa, K. Crystallization and preliminary X-ray analysis of endoglucanase from Pyrococcus horikoshii (2008), Acta Crystallogr. Sect. F, 64, 1169-1171.
[Zheng 2009] Zheng, B.; Yang, W.; Wang, Y.; Feng, Y.; Lou, Z. Crystallization and preliminary crystallographic analysis of thermophilic cellulase from Fervidobacterium nodosum Rt17-B1 (2009), Acta Crystallogr. Sect. F, 65, 219-222.
[Ljungdahl 2008] Ljungdahl, L.G. The cellulase/hemicellulase system of the anaerobic fungus Orpinomyces PC-2 and aspects of its applied use (2008), Ann. N. Y. Acad. Sci., 1125, 308-321.
[Alriksson 2009] Alriksson, B.; Rose, S.H.; van Zyl, W.H.; Sjoede, A.; Nilvebrant, N.O.; Joensson, L.J. Cellulase production from spent lignocellulose hydrolysates by recombinant Aspergillus niger (2009), Appl. Environ. Microbiol., 75, 2366-2374.
[Lin 2009] Lin, L.; Meng, X.; Liu, P.; Hong, Y.; Wu, G.; Huang, X.; Li, C.; Dong, J.; Xiao, L.; Liu, Z. Improved catalytic efficiency of endo-beta-1,4-glucanase from Bacillus subtilis BME-15 by directed evolution (2009), Appl. Microbiol. Biotechnol., 82, 671-679.
[Wang 2009a] Wang, Y.; Yuan, H.; Wang, J.; Yu, Z. Truncation of the cellulose binding domain improved thermal stability of endo-beta-1,4-glucanase from Bacillus subtilis JA18 (2009), Biores. Technol., 100, 345-349.
[Shibuya 2008] Shibuya, H.; Kikuchi, T. Purification and characterization of recombinant endoglucanases from the pine wood nematode Bursaphelenchus xylophilus (2008), Biosci. Biotechnol. Biochem., 72, 1325-1332.
[Li 2008a] Li, Y.; Wilson, D.B. Chitin binding by Thermobifida fusca cellulase catalytic domains (2008), Biotechnol. Bioeng., 100, 644-652.
[Gray 2009] Gray, B.N.; Ahner, B.A.; Hanson, M.R. High-level bacterial cellulase accumulation in chloroplast-transformed tobacco mediated by downstream box fusions (2009), Biotechnol. Bioeng., 102, 1045-1054.
[Kim 2008b] Kim, N.; Choo, Y.M.; Lee, K.S.; Hong, S.J.; Seol, K.Y.; Je, Y.H.; Sohn, H.D.; Jin, B.R. Molecular cloning and characterization of a glycosyl hydrolase family 9 cellulase distributed throughout the digestive tract of the cricket Teleogryllus emma (2008), Comp. Biochem. Physiol. B, 150, 368-376.
[Matsui 2008] Matsui, H.; Ban-Tokuda, T. Studies on carboxymethyl cellulase and xylanase activities of anaerobic fungal isolate CR4 from the bovine rumen (2008), Curr. Microbiol., 57, 615-619.
[Zhang 2009] Zhang, D.; Lax, A.R.; Raina, A.K.; Bland, J.M. Differential cellulolytic activity of native-form and C-terminal tagged-form cellulase derived from coptotermes formosanus and expressed in E. coli (2009), Insect Biochem. Mol. Biol., 39, 516-522.
[Szijarto 2008] Szijarto, N.; Siika-Aho, M.; Tenkanen, M.; Alapuranen, M.; Vehmaanperae, J.; Reczey, K.; Viikari, L. Hydrolysis of amorphous and crystalline cellulose by heterologously produced cellulases of Melanocarpus albomyces (2008), J. Biotechnol., 136, 140-147.
[Li 2008b] Li, W.; Zhang, W.W.; Yang, M.M.; Chen, Y.L. Cloning of the thermostable cellulase gene from newly isolated Bacillus subtilis and its expression in Escherichia coli (2008), Mol. Biotechnol., 40, 195-201.
[Karczmarek 2008] Karczmarek, A.; Fudali, S.; Lichocka, M.; Sobczak, M.; Kurek, W.; Janakowski, S.; Roosien, J.; Golinowski, W.; Bakker, J.; Goverse, A.; Helder, J. Expression of two functionally distinct plant endo-beta-1,4-glucanases is essential for the compatible interaction between potato cyst nematode and its hosts (2008), Mol. Plant Microbe Interact., 21, 791-798.
[Thongekkaew 2008] Thongekkaew, J.; Ikeda, H.; Masaki, K.; Iefuji, H. An acidic and thermostable carboxymethyl cellulase from the yeast Cryptococcus sp. S-2: purification, characterization and improvement of its recombinant enzyme production by high cell-density fermentation of Pichia pastoris (2008), Protein Expr. Purif., 60, 140-146.
[Shanmughapriya 2009] Shanmughapriya, S.; Kiran, G.S.; Selvin, J.; Thomas, T.A.; Rani, C. Optimization, purification, and characterization of extracellular mesophilic alkaline cellulase from sponge-associated Marinobacter sp. MSI032 (2009), Appl. Biochem. Biotechnol., 162, 625-640.
[Cockburn 2010] Cockburn, D.W.; Vandenende, C.; Clarke, A.J. Modulating the pH-activity profile of cellulase by substitution: replacing the general base catalyst aspartate with cysteinesulfinate in cellulase A from Cellulomonas fimi (2010), Biochemistry, 49, 2042-2050.
[Ni 2010] Ni, J.; Takehara, M.; Watanabe, H. Identification of activity related amino acid mutations of a GH9 termite cellulase (2010), Biores. Technol., 101, 6438-6446.
[Graham 2011] Graham, J.E.; Clark, M.E.; Nadler, D.C.; Huffer, S.; Chokhawala, H.A.; Rowland, S.E.; Blanch, H.W.; Clark, D.S.; Robb, F.T. Identification and characterization of a multidomain hyperthermophilic cellulase from an archaeal enrichment (2011), Nat. Commun., 2, 375.
[Cheng 2011] Cheng, Y.; Ko, T.; Wu, T.; Ma, Y.; Huang, C.; Lai, H.; Wang, A.; Liu, J.; Guo, R. Crystal structure and substrate-binding mode of cellulase 12A from Thermotoga maritima (2011), Proteins, 79, 1193-1204.
[Bauer 1999] Bauer, M.W.; Driskill, L.E.; Callen, W.; Snead, M.A.; Mathur, E.J.; Kelly, R.M. An endoglucanase, EglA, from the hyperthermophilic archaeon Pyrococcus furiosus hydrolyzes beta-1,4 bonds in mixed-linkage (1-->3),(1-->4)-beta-D-glucans and cellulose (1999), J. Bacteriol., 181, 284-290.
[Girfoglio 2012] Girfoglio, M.; Rossi, M.; Cannio, R. Cellulose degradation by Sulfolobus solfataricus requires a cell-anchored endo-beta-1-4-glucanase (2012), J. Bacteriol., 194, 5091-5100.
[Ando 2002] Ando, S.; Ishida, H.; Kosugi, Y.; Ishikawa, K. Hyperthermostable endoglucanase from Pyrococcus horikoshii (2002), Appl. Environ. Microbiol., 68, 430-433.
[Huang 2005a] Huang, Y.; Krauss, G.; Cottaz, S.; Driguez, H.; Lipps, G. A highly acid-stable and thermostable endo-beta-glucanase from the thermoacidophilic archaeon Sulfolobus solfataricus (2005), Biochem. J., 385, 581-588.
[Klose 2012] Klose, H.; Röder, J.; Girfoglio, M.; Fischer, R.; Commandeur, U. Hyperthermophilic endoglucanase for in planta lignocellulose conversion (2012), Biotechnol. Biofuels, 5, 63.
[Kufner 2013] Kufner, K.; Lipps, G. Construction of a chimeric thermoacidophilic beta-endoglucanase (2013), BMC Biochem., 14, 11.
[Wang 2014] Wang, K.; Luo, H.; Bai, Y.; Shi, P.; Huang, H.; Xue, X.; Yao, B. A thermophilic endo-1,4-beta-glucanase from Talaromyces emersonii CBS394.64 with broad substrate specificity and great application potentials (2014), Appl. Microbiol. Biotechnol., 98, 7051-7060.
[Xia 2013] Xia, D.; Wei, Y.; Zhang, G.; Zhao, Q.; Zhang, Y.; Xiang, Z.; Lu, C. cDNA cloning, expression, and enzymatic activity of a novel endogenous cellulase from the beetle Batocera horsfieldi (2013), Gene, 514, 62-68.
[Chahed 2014] Chahed, H.; Ezzine, A.; Mlouka, A.B.; Hardouin, J.; Jouenne, T.; Marzouki, M.N. Biochemical characterization, molecular cloning, and structural modeling of an interesting beta-1,4-glucanase from Sclerotinia sclerotiorum (2014), Mol. Biotechnol., 56, 340-350.
[Saul 1990] Saul, D.J.; Williams, L.C.; Grayling, R.A.; Chamley, L.W.; Love, D.R.; Bergquist, P.L. celB, a gene coding for a bifunctional cellulase from the extreme thermophile "Caldocellum saccharolyticum" (1990), Appl. Environ. Microbiol., 56, 3117-3124.
[Boyce 2015] Boyce, A.; Walsh, G. Characterisation of a novel thermostable endoglucanase from Alicyclobacillus vulcanalis of potential application in bioethanol production (2015), Appl. Microbiol. Biotechnol., 99, 7515-7525.
[Kim 2016a] Kim, S.C.; Kang, S.H.; Choi, E.Y.; Hong, Y.H.; Bok, J.D.; Kim, J.Y.; Lee, S.S.; Choi, Y.J.; Choi, I.S.; Cho, K.K. Cloning and characterization of an endoglucanase gene from Actinomyces sp. Korean Native Goat 40 (2016), Asian-Australas. J. Anim. Sci., 29, 126-133.
[Xu 2015a] Xu, H.; Han, D.; Xu, Z. Expression of heterologous cellulases in Thermotoga sp. strain RQ2 (2015), Biomed Res. Int., 2015, 304523.
[Trudeau 2014] Trudeau, D.L.; Lee, T.M.; Arnold, F.H. Engineered thermostable fungal cellulases exhibit efficient synergistic cellulose hydrolysis at elevated temperatures (2014), Biotechnol. Bioeng., 111, 2390-2397.
[Zhou 2016] Zhou, Y.; Wang, X.; Wei, W.; Xu, J.; Wang, W.; Xie, Z.; Zhang, Z.; Jiang, H.; Wang, Q.; Wei, C. A novel efficient beta-glucanase from a paddy soil microbial metagenome with versatile activities (2016), Biotechnol. Biofuels, 9, 36.
[Smith 2012] Smith, M.A.; Rentmeister, A.; Snow, C.D.; Wu, T.; Farrow, M.F.; Mingardon, F.; Arnold, F.H. A diverse set of family 48 bacterial glycoside hydrolase cellulases created by structure-guided recombination (2012), FEBS J., 279, 4453-4465.
[Leis 2015] Leis, B.; Heinze, S.; Angelov, A.; Pham, V.T.; Thuermer, A.; Jebbar, M.; Golyshin, P.N.; Streit, W.R.; Daniel, R.; Liebl, W. Functional screening of hydrolytic activities reveals an extremely thermostable cellulase from a deep-sea archaeon (2015), Front. Bioeng. Biotechnol., 3, 95.
[Kim 2016b] Kim, S.J.; Joo, J.E.; Jeon, S.D.; Hyeon, J.E.; Kim, S.W.; Um, Y.S.; Han, S.O. Enhanced thermostability of mesophilic endoglucanase Z with a high catalytic activity at active temperatures (2016), Int. J. Biol. Macromol., 86, 269-276.
[Huy 2016a] Huy, N.D.1; Nguyen, C.L.; Park, H.S.; Loc, N.H.; Choi, M.S.; Kim, D.H.; Seo, J.W.; Park, S.M. Characterization of a novel manganese dependent endoglucanase belongs in GH family 5 from Phanerochaete chrysosporium (2016), J. Biosci. Bioeng., 121, 154-159.
[Zhang 2014a] Zhang, S.; Wang, Y.; Song, X.; Hong, J.; Zhang, Y.; Yao, L. Improving Trichoderma reesei Cel7B thermostability by targeting the weak spots (2014), J. Chem. Inf. Model., 54, 2826-2833.
[Zafar 2014] Zafar, M.; Ahmed, S.; Khan, M.I.; Jamil, A. Recombinant expression and characterization of a novel endoglucanase from Bacillus subtilis in Escherichia coli (2014), Mol. Biol. Rep., 41, 3295-3302.
[Xu 2015b] Xu, X.; Li, J.; Zhang, W.; Huang, H.; Shi, P.; Luo, H.; Liu, B.; Zhang, Y., Zhang, Z., Fan, Y.; Yao, B. A neutral thermostable beta-1,4-glucanase from Humicola insolens Y1 with potential for applications in various industries (2015), PLoS One, 10, e0124925.
[Liu 2015] Liu, Y.; Dun, B.; Shi, P.; Ma, R.; Luo, H.; Bai, Y.; Xie, X.; Yao, B. A novel GH7 endo-beta-1,4-glucanase from Neosartorya fischeri P1 with good thermostability, broad substrate specificity and potential application in the brewing industry (2015), PLoS ONE, 10, e0137485.
[Bayram Akcapinar 2015] Bayram Akcapinar, G.; Venturini, A.; Martelli, P.L.; Casadio, R.; Sezerman, U.O. Modulating the thermostability of endoglucanase I from Trichoderma reesei using computational approaches (2015), Protein Eng. Des. Sel., 28, 127-135.
[Woo 2014] Woo, M.H.; Chang, Y.H.; Lee, H.S.; Pak, P.J.; Kim, J.S.; Chung, N. First thermostable endo-beta-1,4-glucanase from newly isolated Xanthomonas sp. EC102 (2014), Protein J., 33, 110-117.
[Okano 2015] Okano, H.; Kanaya, E.; Ozaki, M.; Angkawidjaja, C.; Kanaya, S. Structure, activity, and stability of metagenome-derived glycoside hydrolase family 9 endoglucanase with an N-terminal Ig-like domain (2015), Protein Sci., 24, 408-419.
[Zhao 2012] Zhao, J.; Shi, P.; Li, Z.; Yang, P.; Luo, H., Bai, Y., Wang, Y.; Yao, B. Two neutral thermostable cellulases from Phialophora sp. G5 act synergistically in the hydrolysis of filter paper (2012), Bioresour. Technol., 121, 404-410.
[Meleiro 2017] Meleiro, L.; Carli, S.; Fonseca-Maldonado, R.; da Silva Torricillas, M.; Zimbardi, A.; Ward, R.; Jorge, J.; Furriel, R. Overexpression of a cellobiose-glucose-halotolerant endoglucanase from Scytalidium thermophilum (2017), Appl. Biochem. Biotechnol., 185, 316-333.
[Merzlov 2015] Merzlov, D.A.; Zorov, I.N.; Dotsenko, G.S.; Denisenko, Y.A.; Rozhkova, A.M.; Satrutdinov, A.D.; Rubtsova, E.A.; Kondratieva, E.G.; Sinitsyn, A.P. Properties of enzyme preparations and homogeneous enzymes - endoglucanases EG2 Penicillium verruculosum and LAM Myceliophthora thermophila (2015), Biochemistry (Moscow), 80, 473-482 .
[Huy 2016b] Huy, N.D.; Nguyen, C.L.; Park, H.S.; Loc, N.H.; Choi, M.S.; Kim, D.H.; Seo, J.W.; Park, S.M. Characterization of a novel manganese dependent endoglucanase belongs in GH family 5 from Phanerochaete chrysosporium (2016), J. Biosci. Bioeng., 121, 154-159 .
[Voutilainen 2010] Voutilainen, S.; Murray, P.; Tuohy, M.; Koivula, A. Expression of Talaromyces emersonii cellobiohydrolase Cel7A in Saccharomyces cerevisiae and rational mutagenesis to improve its thermostability and activity (2010), Protein Eng. Des. Sel., 23, 69-79 .
[Ito 2013] Ito, Y.; Ikeuchi, A.; Imamura, C. Advanced evolutionary molecular engineering to produce thermostable cellulase by using a small but efficient library (2013), Protein Eng. Des. Sel., 26, 73-79 .
[Fernandes 2016] Fernandes, V.; Costa, M.; Ribeiro, T.; Serrano, L.; Cardoso, V.; Santos, H.; Lordelo, M.; Ferreira, L.; Fontes, C. 1,3-1,4-beta-Glucanases and not 1,4-beta-glucanases improve the nutritive value of barley-based diets for broilers (2016), Anim. Feed Sci. Technol., 211, 153-163 .
[Deep 2016] Deep, K.; Poddar, A.; Das, S. Cloning, overexpression, and characterization of halostable, solvent-tolerant novel beta-endoglucanase from a marine bacterium Photobacterium panuliri LBS5T (DSM 27646T) (2016), Appl. Biochem. Biotechnol., 178, 695-709 .
[Huang 2017] Huang, X.M.; Li, Q.Q.; Chen, X.L.; Fan, J.X.; Xu, X.H.; Sun, X.D.; Li, D.Y.; Zhao, H.X. Expression and characteristics of an endoglucanase from Trichoderma atroviride (TaEGII) in Saccharomyces cerevisiae (2017), Appl. Biochem. Biotechnol., 182, 1158-1170 .
[Haq 2017] Haq, I.U.; Akram, F. Enhanced production of a recombinant multidomain thermostable GH9 processive endo-1,4-beta-glucanase (CenC) from Ruminiclostridium thermocellum in a mesophilic host through various cultivation and induction strategies (2017), Appl. Biochem. Biotechnol., 183, 171-188 .
[Kim 2011b] Kim, H.; Ishikawa, K. Functional analysis of hyperthermophilic endocellulase from Pyrococcus horikoshii by crystallographic snapshots (2011), Biochem. J., 437, 223-230 .
[Segato 2017] Segato, F.; Dias, B.; Berto, G.L.; de Oliveira, D.M.; De Souza, F.H.M.; Citadini, A.P.; Murakami, M.T.; Damasio, A.R.L.; Squina, F.M.; Polikarpov, I. Cloning, heterologous expression and biochemical characterization of a non-specific endoglucanase family 12 from Aspergillus terreus NIH2624 (2017), Biochim. Biophys. Acta, 1865, 395-403 .
[Loc 2016] Loc, N.; Ngoc, L.; Quang, H.; Huy, N.; Luong, N. Cloning and expression of two genes coding endo-beta-1,4-glucanases from Trichoderma asperellum PQ34 in Pichia pastoris (2016), Chem. Papers, 70, 284-293 .
[Lin 2016] Lin, L.; Fu, C.; Huang, W. Improving the activity of the endoglucanase, Cel8M from Escherichia coli by error-prone PCR (2016), Enzyme Microb. Technol., 86, 52-58 .
[Xiong 2017] Xiong, W.; Yang, J.K.; Chen, F.Y.; Han, Z.G. The catalytic domain of Penicillium crustosum endoglucanase EGL1 has cellulose-binding capacity and cellulolytic activity (2017), Enzyme Microb. Technol., 97, 71-81 .
[Gao 2017] Gao, J.; Huang, J.W.; Li, Q.; Liu, W.; Ko, T.P.; Zheng, Y.; Xiao, X.; Kuo, C.J.; Chen, C.C.; Guo, R.T. Characterization and crystal structure of a thermostable glycoside hydrolase family 45 1,4-beta-endoglucanase from Thielavia terrestris (2017), Enzyme Microb. Technol., 99, 32-37 .
[Fusco 2018] Fusco, F.A.; Ronca, R.; Fiorentino, G.; Pedone, E.; Contursi, P.; Bartolucci, S.; Limauro, D. Biochemical characterization of a thermostable endomannanase/endoglucanase from Dictyoglomus turgidum (2018), Extremophiles, 22, 131-140 .
[Datta 2010] Datta, S.; Holmes, B.; Park, J.; Chen, Z.; Dibble, D.; Hadi, M.; Blanch, H.; Simmons, B.; Sapra, R. Ionic liquid tolerant hyperthermophilic cellulases for biomass pretreatment and hydrolysis (2010), Green Chem., 12, 338-345 .
[Phadtare 2017] Phadtare, P.; Joshi, S.; Satyanarayana, T. Recombinant thermo-alkali-stable endoglucanase of Myceliopthora thermophila BJA (rMt-egl) Biochemical characteristics and applicability in enzymatic saccharification of agro-residues (2017), Int. J. Biol. Macromol., 104, 107-116 .
[Chahed 2018] Chahed, H.; Boumaiza, M.; Ezzine, A.; Marzouki, M.N. Heterologous expression and biochemical characterization of a novel thermostable Sclerotinia sclerotiorum GH45 endoglucanase in Pichia pastoris (2018), Int. J. Biol. Macromol., 106, 629-635 .
[Song 2017] Song, J.M.; Hong, S.K.; An, Y.J.; Kang, M.H.; Hong, K.H.; Lee, Y.H.; Cha, S.S. Genetic and structural characterization of a thermo-tolerant, cold-active, and acidic endo-beta-1,4-glucanase from Antarctic springtail, Cryptopygus antarcticus (2017), J. Agric. Food Chem., 65, 1630-1640 .
[Kanchanadumkerng 2017] Kanchanadumkerng, P.; Sakka, M.; Sakka, K.; Wiwat, C. Characterization of endoglucanase from Paenibacillus sp. M33, a novel isolate from a freshwater swamp forest (2017), J. Basic Microbiol., 57, 121-131 .
[Zhou 2017] Zhou, Q.; Ji, P.; Zhang, J.; Li, X.; Han, C. Characterization of a novel thermostable GH45 endoglucanase from Chaetomium thermophilum and its biodegradation of pectin (2017), J. Biosci. Bioeng., 124, 271-276 .
[Gagoski 2017] Gagoski, D.; Shi, Z.; Nielsen, L.K.; Vickers, C.E.; Mahler, S.; Speight, R.; Johnston, W.A.; Alexandrov, K. Cell-free pipeline for discovery of thermotolerant xylanases and endo-1,4-beta-glucanases (2017), J. Biotechnol., 259, 191-198 .
[Lee 2018] Lee, J.P.; Kim, Y.A.; Kim, S.K.; Kim, H. Characterization of a multimodular endo-beta-1,4-glucanase (Cel9K) from Paenibacillus sp. X4 with a potential additive for saccharification (2018), J. Microbiol. Biotechnol., 28, 588-596 .
[You 2016] You, S.; He, Y.; Zhu, B.; Wang, B.; Li, D.; Peng, R.; Yao, Q. Expression, purification, biochemical characterization and structural modeling of an endo-beta-1,4-glucanase from Stachybotrys chartarum in Pichia pastoris (2016), J. Pure Appl. Microbiol., 10, 1-10 .
[Ji 2017] Ji, R.; Ye, W.; Chen, H.; Zeng, J.; Li, H.; Yu, H.; Li, J.; Lou, Y. A salivary endo-beta-1,4-glucanase acts as an effector that enables the brown planthopper to feed on rice (2017), Plant Physiol., 173, 1920-1932 .
[Dotsenko 2016] Dotsenko, A.; Gusakov, A.; Rozhkova, A.; Sinitsyna, O.; Nemashkalov, V.; Sinitsyn, A. Effect of N-linked glycosylation on the activity and other properties of recombinant endoglucanase IIa (Cel5A) from Penicillium verruculosum (2016), Protein Eng. Des. Sel., 29, 495-501 .
[Su 2017] Su, X.; Geng, X.; Fu, M.; Wu, Y.; Yin, L.; Zhao, F.; Chen, W. High-level expression and purification of a molluskan endoglucanase from Ampullaria crossean in Pichia pastoris (2017), Protein Expr. Purif., 139, 8-13 .
[Godoy 2018] Godoy, A.S.; Pereira, C.S.; Ramia, M.P.; Silveira, R.L.; Camilo, C.M.; Kadowaki, M.A.; Lange, L.; Busk, P.K.; Nascimento, A.S.; Skaf, M.S.; Polikarpov, I. Structure, computational and biochemical analysis of PcCel45A endoglucanase from Phanerochaete chrysosporium and catalytic mechanisms of GH45 subfamily C members (2018), Sci. Rep., 8, 3678 .
[Cheng 2016] Cheng, J.; Huang, S.; Jiang, H.; Zhang, Y.; Li, L.; Wang, J.; Fan, C. Isolation and characterization of a non-specific endoglucanase from a metagenomic library of goat rumen (2016), World J. Microbiol. Biotechnol., 32, 1-8 .
[Khalili Ghadikolaei 2018] Khalili Ghadikolaei, K.; Gharechahi, J.; Haghbeen, K.; Akbari Noghabi, K.; Hosseini Salekdeh, G.; Shahbani Zahiri, H. A cold-adapted endoglucanase from camel rumen with high catalytic activity at moderate and low temperatures an anomaly of truly cold-adapted evolution in a mesophilic environment (2018), Extremophiles, 22, 315-326 .
[Dos Santos 2018] Dos Santos, Y.Q.; de Veras, B.O.; de Franca, A.F.J.; Gorlach-Lira, K.; Velasques, J.; Migliolo, L.; Dos Santos, E.A. A new salt-tolerant thermostable cellulase from a marine Bacillus sp. strain (2018), J. Microbiol. Biotechnol., 28, 1078-1085 .
[Ma 2020] Ma, L.; Aizhan, R.; Wang, X.; Yi, Y.; Shan, Y.; Liu, B.; Zhou, Y.; Lue, X. Cloning and characterization of low-temperature adapted GH5-CBM3 endo-cellulase from Bacillus subtilis 1AJ3 and their application in the saccharification of switchgrass and coffee grounds (2020), AMB Express, 10, 42.
[Zhao 2021] Zhao, X.; Liu, L.; Deng, Z.; Liu, S.; Yun, J.; Xiao, X.; Li, H. Screening, cloning, enzymatic properties of a novel thermostable cellulase enzyme, and its potential application on water hyacinth utilization (2021), Int. Microbiol., 24, 337-349.